Ortholog: dimethylallyldiphosphate transferase
KEGG ortholog K18396
Symbol: LTMF
EC: 2.5.1.-

Reactions catalysed:
Lolitriol + Dimethylallyl diphosphate <=> Lolitrem E + Diphosphate (R10370)
Terpendole I + Dimethylallyl diphosphate <=> Terpendole J + Diphosphate (R10380)

Pathways:
Indole diterpene alkaloid biosynthesis (map00403)
Biosynthesis of secondary metabolites (map01110)
